Synechococcus elongatus PCC 7942: enzymatic reactions outside pathways, EC 1.1

Source: SynelCyc

Reactions:
- D-gluconate 6-phosphate + NAD(P)+ <=> D-ribulose 5-phosphate + CO2 + NAD(P)H (EC 1.1.1.351; 6PGLUCONDEHYDROG-RXN)
   enzyme: 6-phosphogluconate dehydrogenase, encoded by gnd (SYNPCC7942_0039); evidence: experimental, PMID 2113917
- oxygen + an (S)-2-hydroxycarboxylate => hydrogen peroxide + a 2-oxo carboxylate (EC 1.1.3.15; S-2-HYDROXY-ACID-OXIDASE-RXN)
   enzyme: glycolate oxidase subunit GlcE, encoded by glcE (SYNPCC7942_1718)
- H+ + oxaloacetate <=> pyruvate + CO2 (EC 1.1.1.38, 4.1.1.3; OXALODECARB-RXN)
   enzyme: Malate dehydrogenase (oxaloacetate decarboxylating), encoded by maeA (SYNPCC7942_1297)
- histidinol + 2 NAD+ + H2O <=> L-histidine + 2 NADH + 3 H+ (EC 1.1.1.23; RXN-8001)
   enzyme: histidinol dehydrogenase, encoded by hisD (SYNPCC7942_1519)
- 4-phospho-hydroxy-L-threonine + NAD+ <=> 3-amino-1-hydroxyacetone 1-phosphate + CO2 + NADH (EC 1.1.1.262; RXN-13179)
   enzyme: 4-hydroxythreonine-4-phosphate dehydrogenase, encoded by pdxA (SYNPCC7942_0804); located in cytosol
- (2R,3S)-3-isopropylmalate + NAD+ <=> 4-methyl-2-oxopentanoate + CO2 + NADH (EC 1.1.1.85; RXN-13158)
   enzyme: 3-isopropylmalate dehydrogenase, encoded by leuB (SYNPCC7942_1505); located in cytosol
- a cis,cis-delta17,29-3-hydroxyC48:2-[acp] + NADP+ <=> a cis,cis-delta17,29-3-oxo-C48:2-[acp] + NADPH + H+ (EC 1.1.1.100; RXN1G-717)
   enzyme: 3-oxoacyl-(acyl-carrier protein) reductase, gene not recorded
- a (3R)-3-hydroxyicosanoyl-[acp] + NADP+ <=> a 3-oxoicosanoyl-[acp] + NADPH + H+ (EC 1.1.1.100; RXN1G-349)
   enzyme: 3-oxoacyl-(acyl-carrier protein) reductase, gene not recorded
   enzyme: 3-oxoacyl-(acyl-carrier-protein) reductase, encoded by fabG (SYNPCC7942_0684)
- a (3R,7Z)-3-hydroxytetradec-7-enoyl-[acp] + NADP+ <=> a (7Z)-3-oxotetradec-7-enoyl-[acp] + NADPH + H+ (EC 1.1.1.100; RXN-10655)
   enzyme: 3-oxoacyl-(acyl-carrier protein) reductase, gene not recorded
- a cis,cis-delta9,27-3-hydroxyC46:2-[acp] + NADP+ <=> a cis,cis-delta9,27-3-oxo-C46:2-[acp] + NADPH + H+ (EC 1.1.1.100; RXN1G-613)
   enzyme: 3-oxoacyl-(acyl-carrier protein) reductase, gene not recorded
- a cis,cis-delta9,21-3-hydroxyC40:2-[acp] + NADP+ <=> a cis,cis-delta9,21-3-oxo-C40:2-[acp] + NADPH + H+ (EC 1.1.1.100; RXN1G-252)
   enzyme: 3-oxoacyl-(acyl-carrier protein) reductase, gene not recorded
- a (3R,11Z)-3-hydroxyoctadec-11-enoyl-[acp] + NADP+ <=> an (11Z)-3-oxooctadec-11-enoyl-[acp] + NADPH + H+ (EC 1.1.1.100; RXN-9556)
   enzyme: 3-oxoacyl-(acyl-carrier protein) reductase, gene not recorded
- a (3R)-3-hydroxytetracosanoyl-[acp] + NADP+ <=> a 3-oxotetracosanoyl-[acp] + NADPH + H+ (EC 1.1.1.100; RXN1G-508)
   enzyme: 3-oxoacyl-(acyl-carrier-protein) reductase, encoded by fabG (SYNPCC7942_0684)
   enzyme: 3-oxoacyl-(acyl-carrier protein) reductase, gene not recorded
- a cis,cis-delta5,23-3-hydroxyC42:2-[acp] + NADP+ <=> a cis,cis-delta5,23-3-oxo-C42:2-[acp] + NADPH + H+ (EC 1.1.1.100; RXN1G-182)
   enzyme: 3-oxoacyl-(acyl-carrier protein) reductase, gene not recorded
- a (3R)-3-hydroxydocosanoyl-[acp] + NADP+ <=> a 3-oxodocosanoyl-[acp] + NADPH + H+ (EC 1.1.1.100; RXN1G-469)
   enzyme: 3-oxoacyl-(acyl-carrier protein) reductase, gene not recorded
   enzyme: 3-oxoacyl-(acyl-carrier-protein) reductase, encoded by fabG (SYNPCC7942_0684)
- a cis,cis-delta13,31-3-hydroxy C50:2-[acp] + NADP+ <=> a cis,cis-delta13,31-3-oxo-C50:2-[acp] + NADPH + H+ (EC 1.1.1.100; RXN1G-1050)
   enzyme: 3-oxoacyl-(acyl-carrier protein) reductase, gene not recorded
- a (3R,5Z)-3-hydroxydodec-5-enoyl-[acp] + NADP+ <=> a (5Z)-3-oxododec-5-enoyl-[acp] + NADPH + H+ (EC 1.1.1.100; RXN0-2142)
   enzyme: 3-oxoacyl-(acyl-carrier protein) reductase, gene not recorded
   enzyme: β-ketoacyl-[acyl-carrier-protein] reductase, encoded by fabG (SYNPCC7942_0684); evidence: computational, PMID 15189570
- a cis,cis-delta5,17-3-hydroxyC36:2[acp] + NADP+ <=> a cis,cis-delta5,17-3-oxo-C36:2-[acp] + NADPH + H+ (EC 1.1.1.100; RXN1G-408)
   enzyme: 3-oxoacyl-(acyl-carrier protein) reductase, gene not recorded
- a cis,cis-delta11,29-3-hydroxy C48:2-[acp] + NADP+ <=> a cis,cis-delta11,29-3-oxo-C48:2-[acp] + NADPH + H+ (EC 1.1.1.100; RXN1G-853)
   enzyme: 3-oxoacyl-(acyl-carrier protein) reductase, gene not recorded
- 3-oxo-icosatrienoyl-CoA + NAD(P)H + H+ => 3R-hydroxy-icosatrienoyl-CoA + NAD(P)+ (EC 1.1.1.330; RXN-12994)
   enzyme: 3-oxoacyl-(acyl-carrier protein) reductase, gene not recorded
- a (3R,9Z)-3-hydroxyhexadec-9-enoyl-[acp] + NADP+ <=> a (9Z)-3-oxohexadec-9-enoyl-[acp] + NADPH + H+ (EC 1.1.1.100; RXN-10659)
   enzyme: 3-oxoacyl-(acyl-carrier-protein) reductase, encoded by fabG (SYNPCC7942_0684)
   enzyme: 3-oxoacyl-(acyl-carrier protein) reductase, gene not recorded
- a cis,cis-delta21,39-3-hydroxyC58:2-[acp] + NADP+ <=> a cis,cis-delta21,39-3-oxo-C58:2-[acp] + NADPH + H+ (EC 1.1.1.100; RXN1G-617)
   enzyme: 3-oxoacyl-(acyl-carrier protein) reductase, gene not recorded
- a cis,cis-delta7,19-3-hydroxyC38:2-[acp] + NADP+ <=> a cis,cis-delta7,19-3-oxo-C38:2-[acp] + NADPH + H+ (EC 1.1.1.100; RXN1G-262)
   enzyme: 3-oxoacyl-(acyl-carrier protein) reductase, gene not recorded
- a (3R)-3-hydroxyhexacosanoyl-[acp] + NADP+ <=> a 3-oxohexacosanoyl-[acp] + NADPH + H+ (EC 1.1.1.100; RXN-10060)
   enzyme: 3-oxoacyl-(acyl-carrier protein) reductase, gene not recorded
   enzyme: 3-oxoacyl-(acyl-carrier-protein) reductase, encoded by fabG (SYNPCC7942_0684)
- a cis,cis-delta17,35-3-hydroxyC54:2-[acp] + NADP+ <=> a cis,cis-delta17,35-3-oxo-C54:2-[acp] + NADPH + H+ (EC 1.1.1.100; RXN1G-184)
   enzyme: 3-oxoacyl-(acyl-carrier protein) reductase, gene not recorded
- a cis,cis-delta15,27-3-hydroxyC46:2-[acp] + NADP+ <=> a cis,cis-delta15,27-3-oxo-C46:2-[acp] + NADPH + H+ (EC 1.1.1.100; RXN1G-481)
   enzyme: 3-oxoacyl-(acyl-carrier protein) reductase, gene not recorded
- a cis,cis-delta15,33-3-hydroxy C52:2-[acp] + NADP+ <=> a cis,cis-delta15,33-3-oxo-C52:2-[acp] + NADPH + H+ (EC 1.1.1.100; RXN1G-1247)
   enzyme: 3-oxoacyl-(acyl-carrier protein) reductase, gene not recorded
- a cis,cis-delta19,37-3-hydroxy-C56:2-[acp] + NADP+ <=> a cis,cis-delta19,37-3-oxo-C56:2-[acp] + NADPH + H+ (EC 1.1.1.100; RXN1G-409)
   enzyme: 3-oxoacyl-(acyl-carrier protein) reductase, gene not recorded
- a cis,cis-delta19,31-3-hydroxyC50:2-[acp] + NADP+ <=> a cis,cis-delta19,31-3-oxo-C50:2-[acp] + NADPH + H+ (EC 1.1.1.100; RXN1G-951)
   enzyme: 3-oxoacyl-(acyl-carrier protein) reductase, gene not recorded
- a cis,cis-delta7,25-3-hydroxyC44:2-[acp] + NADP+ <=> a cis,cis-delta7,25-3-oxo-C44:2-[acp] + NADPH + H+ (EC 1.1.1.100; RXN1G-384)
   enzyme: 3-oxoacyl-(acyl-carrier protein) reductase, gene not recorded
- a cis,cis-delta11,23-3-hydroxyC42:2-[acp] + NADP+ <=> a cis,cis-delta11,23-3-oxo-C42:2-[acp] + NADPH + H+ (EC 1.1.1.100; RXN1G-637)
   enzyme: 3-oxoacyl-(acyl-carrier protein) reductase, gene not recorded
- a cis,cis-delta13,25-3-hydroxyC44:2-[acp] + NADP+ <=> a cis,cis-delta13,25-3-oxo-C44:2-[acp] + NADPH + H+ (EC 1.1.1.100; RXN1G-203)
   enzyme: 3-oxoacyl-(acyl-carrier protein) reductase, gene not recorded
- a (3R,6Z)-3-hydroxyoctadec-6-enoyl-[acp] + NADP+ <=> a (6Z)-3-oxooctadec-6-enoyl-[acp] + NADPH + H+ (EC 1.1.1.100; RXN-9552)
   enzyme: 3-oxoacyl-(acyl-carrier protein) reductase, gene not recorded
- a (3R)-3-hydroxydocosanoyl-[acp] + NADP+ <=> a 3-oxodocosanoyl-[acp] + NADPH + H+ (EC 1.1.1.100; RXN1G-157)
   enzyme: 3-oxoacyl-(acyl-carrier protein) reductase, gene not recorded
   enzyme: 3-oxoacyl-(acyl-carrier-protein) reductase, encoded by fabG (SYNPCC7942_0684)
- 3-oxo-docosapentaenoyl-CoA + NAD(P)H + H+ => (5Z,8Z,11Z,14Z,17Z)-3R-hydroxy-docosapentaenoyl-CoA + NAD(P)+ (EC 1.1.1.330; RXN-13443)
   enzyme: 3-oxoacyl-(acyl-carrier protein) reductase, gene not recorded
- a uridine in tRNA + NADPH + H+ => a 5,6-dihydrouridine in tRNA + NADP+ (EC 1.1.1; RXN0-1281)
   enzyme: Dihydrouridine synthase TIM-barrel protein nifR3, encoded by dusB (SYNPCC7942_0283)
- pyridoxal + NAD+ <=> 4-pyridoxolactone + NADH + H+ (EC 1.1.1.107; PYRIDOXAL-4-DEHYDROGENASE-RXN)
   enzyme: 3-oxoacyl-(acyl-carrier protein) reductase, gene not recorded
- S-hydroxymethylglutathione + NAD(P)+ <=> S-formylglutathione + NAD(P)H + H+ (EC 1.1.1.284; RXN-2962)
   enzyme: glutathione-dependent formaldehyde dehydrogenase, encoded by SYNPCC7942_0459
- (1R,2S)-homoisocitrate + NAD+ <=> 2-oxoadipate + CO2 + NADH (EC 1.1.1.87, 1.1.1.286; RXN-7970)
   enzyme: homo-isocitrate dehydrogenase, encoded by leuB (SYNPCC7942_1505); located in cytosol; evidence: computational, PMID 15189570
- NADP+ + 6-lactoyl-5,6,7,8-tetrahydropterin <=> H+ + NADPH + 6-pyruvoyl tetrahydropterin (EC 1.1.1.220; 1.1.1.220-RXN)
   enzyme: pyruvoyl-tetrahydropterin reductase, encoded by SPR (SYNPCC7942_1596)
- 3-ethylmalate + NAD+ <=> 2-oxovalerate + CO2 + NADH (EC 1.1.1.85; RXN-14986)
   enzyme: 3-isopropylmalate dehydrogenase, encoded by leuB (SYNPCC7942_1505); located in cytosol
- D-glucopyranose + NAD(P)+ <=> D-glucono-1,5-lactone + NAD(P)H + H+ (EC 1.1.1.47; GLUCOSE-1-DEHYDROGENASE-RXN)
   enzyme: glucose 1-dehydrogenase, encoded by dhg2 (SYNPCC7942_1573)
